APOBEC3G
Organism: Homo sapiens
Identifier: Q9HC16
Protein name: DNA dC->dU-editing enzyme APOBEC-3G

Regulation collected from pathway and interaction resources:
1. NEDD4 (E3 ubiquitin-protein ligase NEDD4) activates APOBEC3G [SIGNOR; PMID 15581898]
2. PRKACA (cAMP-dependent protein kinase catalytic subunit alpha) activates APOBEC3G [PhosphoSite, SIGNOR, iPTMnet; PMID 18836454]
3. Signalling regulators without a cited paper, each activates APOBEC3G: IFNA1 [Wang]; TRAF2 [Cui2007, Wang]
4. IRF4 (Interferon regulatory factor 4) induces transcription of APOBEC3G [ExTRI, NTNU.Curated; PMID 21078663]
5. NFATC2 (Nuclear factor of activated T-cells, cytoplasmic 2) induces transcription of APOBEC3G [ExTRI, NTNU.Curated; PMID 21078663]
6. SP1 (Transcription factor Sp1) induces transcription of APOBEC3G [ExTRI, NTNU.Curated; PMID 17517765]
7. SP3 (Transcription factor Sp3) induces transcription of APOBEC3G [ExTRI, NTNU.Curated; PMID 17517765]
8. Transcription factors without a cited paper, each regulates transcription of APOBEC3G: IRF3 [HOCOMOCO, KEGG, DoRothEA confidence C]
9. Phosphorylation at Thr32 by PRKACA [PhosphoSite, SIGNOR; PMID 18836454]
10. Phosphorylation at Thr218 by PRKACA [PhosphoSite]
11. Binding partners, no direction known: APOBEC3G [BioGRID, DIP, HINT, IntAct, Lit-BM-17; PMID 12970355, 21279453, 15152192, 20152150, 22181350, 25542899, 36754086, 37419875]; PTN [HPRD, SPIKE; PMID 16169070, 16713569]

Intercellular roles and location: intracellular